Kinetic measurements of one enzymatic reaction
Escherichia coli: UDP-glucose---hexose-1-phosphate uridylyltransferase (EC 2.7.7.12).
  - forward direction; rate law Ping Pong Bi Bi; pH 8.5, 27 °C; Km(alpha-D-Galactose 1-phosphate) 0.000303 ± 3.3e-05 M, concentration(unknown compound) 3e-11 katal, concentration(alpha-D-Galactose 1-phosphate) 4.5e-05 to 0.0005 M, Km(UDP-D-glucose) 0.0002 ± 1.6e-05 M, Vmax 1.083e-07 mol/s, concentration(UDP-D-glucose) 4.2e-05 to 0.0002 M
  - reverse direction; rate law Ping Pong Bi Bi; pH 8.5, 27 °C; concentration(unknown compound) 4e-11 katal, concentration(UDP-D-galactose) 4e-05 to 0.0002 M, Km(UDP-D-galactose) 0.000121 ± 3.7e-05 M, Km(alpha-D-Glucose 1-phosphate) 0.000157 ± 7e-06 M, Vmax 3.933e-08 mol/s, concentration(alpha-D-Glucose 1-phosphate) 7.3e-05 to 0.0011 M
  - reverse direction; rate law Noncompetitive product inhibition; pH 8.5, 27 °C; Ki(UDP-D-glucose) 0.000158 ± 9e-06 M, Vmax 3.933e-08 mol/s, Ki(alpha-D-Glucose 1-phosphate) 0.000337 ± 1.9e-05 M, concentration(alpha-D-Glucose 1-phosphate) 3e-05 to 0.001 M, Km(alpha-D-Glucose 1-phosphate) 0.000157 ± 7e-06 M, concentration(UDP-D-galactose) 7.14e-05 M, Km(UDP-D-galactose) 0.000121 ± 3.7e-05 M, concentration(UDP-D-glucose) 0 to 0.00035 M
  - reverse direction; rate law Competitive product inhibition; pH 8.5, 27 °C; Ki(alpha-D-Galactose 1-phosphate) 0.000434 ± 1.6e-05 M, Km(alpha-D-Glucose 1-phosphate) 0.000157 ± 7e-06 M, Km(UDP-D-galactose) 0.000121 ± 3.7e-05 M, concentration(alpha-D-Glucose 1-phosphate) 6.25e-05 to 0.001 M, concentration(alpha-D-Galactose 1-phosphate) 0 to 0.00094 M, Vmax 3.933e-08 mol/s, concentration(UDP-D-galactose) 9e-05 M, Ki(UDP-D-galactose) 0.000396 ± 1.6e-05 M
  - forward direction; rate law Competitive substrate inhibition; pH 8.5, 27 °C; Km(alpha-D-Galactose 1-phosphate) 0.000303 ± 3.3e-05 M, concentration(UDP-D-glucose) 5e-06 to 0.0005 M, Ki(alpha-D-Galactose 1-phosphate) 0.00546 ± 0.00035 M, Vmax 1.083e-07 mol/s, Km(UDP-D-glucose) 0.0002 ± 1.6e-05 M, concentration(alpha-D-Galactose 1-phosphate) 0.000403 to 0.00403 M
  - forward direction; rate law Competitive substrate inhibition; pH 8.5, 27 °C; Ki(UDP-D-glucose) 0.00228 ± 1e-05 M
  - reverse direction; rate law Competitive substrate inhibition; pH 8.5, 27 °C; Ki(alpha-D-Glucose 1-phosphate) 0.00228 ± 1e-05 M
  - forward direction; pH 8.5, 27 °C; Vmax 1.083e-07 mol/s, Keq 1.97 to 2.2, Keq 2.25, Km(UDP-D-galactose) 0.000121 ± 3.7e-05 M, Vmax 3.933e-08 mol/s, Km(UDP-D-glucose) 0.0002 ± 1.6e-05 M, Km(alpha-D-Galactose 1-phosphate) 0.000303 ± 3.3e-05 M, Km(alpha-D-Glucose 1-phosphate) 0.000157 ± 7e-06 M
Escherichia coli: UDP-glucose---hexose-1-phosphate uridylyltransferase (EC 2.7.7.12), galE (P09147), galT (P09148). Source: Preparation and characterization of a bifunctional fusion enzyme composed of UDP-galactose 4-epimerase and galactose-1-P uridylyltransferase (PMID 7873670).
  - forward direction; recombinant; 27 °C; concentration(alpha-D-Galactose 1-phosphate) 0.0002 M, Km(UDP-D-glucose) 8e-05 ± 1e-05 M, kcat 24 ± 3 s^-1, concentration(UDP-D-glucose) 5.1e-05 M, Km(alpha-D-Galactose 1-phosphate) 0.00029 ± 1e-05 M
Homo sapiens: UDP-glucose---hexose-1-phosphate uridylyltransferase (EC 2.7.7.12), GALT (P07902). Source: Correlation assessment among clinical phenotypes, expression analysis and molecular modeling of 14 novel variations in the human galactose-1-phosphate uridylyltransferase gene (PMID 22461411).
  - forward direction; rate law Michaelis-Menten; recombinant; pH 8.7; Vmax 0.000804 ± 6.5e-05 mol s^-1 g^-1, Km(alpha-D-Galactose 1-phosphate) 0.00125 ± 0.00036 M, concentration(UDP-D-glucose) 0.004 M
  - forward direction; rate law Michaelis-Menten; recombinant; pH 8.7; Km(UDP-D-glucose) 0.00043 ± 9e-05 M, Vmax 0.000804 ± 6.5e-05 mol s^-1 g^-1, concentration(alpha-D-Galactose 1-phosphate) 0.008 M
  - forward direction
Rattus norvegicus: UDP-glucose---hexose-1-phosphate uridylyltransferase (EC 2.7.7.12).
  - forward direction; rate law Uncompetitive inhibition; pH 8.2, 37 °C; Ki(GDPmannose) 0.0053 M, concentration(alpha-D-Galactose 1-phosphate) 0.00035 M, concentration(UDP-D-glucose) 0 to 0.00025 M
Rattus norvegicus: UDP-glucose---hexose-1-phosphate uridylyltransferase (EC 2.7.7.12), Galt (P43424). Source: Nucleotide inhibition of mammalian liver galactose-I-phosphate uridylyltransferase (PMID 5143342).
  - forward direction; tissue liver; pH 8.2, 37 °C; Km(alpha-D-Glucose 1-phosphate) 0.00014 M, Km(UDP-D-glucose) 0.00016 M, concentration(UDP-D-glucose) 0.00025 M, concentration(alpha-D-Galactose 1-phosphate) 0.00035 M
  - forward direction; tissue liver; inhibited by UMP; rate law Competitive inhibition; pH 8.2, 37 °C; Ki(UMP) 0.0023 M, concentration(alpha-D-Galactose 1-phosphate) 0.00035 M, concentration(UDP-D-glucose) 0 to 0.00025 M
  - forward direction; tissue liver; inhibited by UDP; rate law Competitive inhibition; pH 8.2, 37 °C; concentration(alpha-D-Galactose 1-phosphate) 0.00035 M, concentration(UDP-D-glucose) 0 to 0.00025 M, Ki(UDP) 0.00035 M
  - forward direction; tissue liver; inhibited by UTP; rate law Competitive inhibition; pH 8.2, 37 °C; concentration(UDP-D-glucose) 0 to 0.00025 M, Ki(UTP) 0.00013 M, concentration(alpha-D-Galactose 1-phosphate) 0.00035 M
  - forward direction; tissue liver; inhibited by UDPglucuronate; rate law Competitive inhibition; pH 8.2, 37 °C; concentration(UDP-D-glucose) 0 to 0.00025 M, Ki(UDPglucuronate) 0.0004 M, concentration(alpha-D-Galactose 1-phosphate) 0.00035 M
  - forward direction; tissue liver; inhibited by UDPmannose; rate law Competitive inhibition; pH 8.2, 37 °C; Ki(UDPmannose) 0.0016 M, concentration(alpha-D-Galactose 1-phosphate) 0.00035 M, concentration(UDP-D-glucose) 0 to 0.00025 M
  - forward direction; tissue liver; inhibited by dTDPglucose; rate law Noncompetitive inhibition; pH 8.2, 37 °C; Ki(dTDPglucose) 0.001 M, concentration(alpha-D-Galactose 1-phosphate) 0.00035 M, concentration(UDP-D-glucose) 0 to 0.00025 M
  - forward direction; tissue liver; inhibited by CDPglucose; rate law Uncompetitive inhibition; pH 8.2, 37 °C; concentration(alpha-D-Galactose 1-phosphate) 0.00035 M, concentration(UDP-D-glucose) 0 to 0.00025 M, Ki(CDPglucose) 0.00088 M
  - forward direction; tissue liver; inhibited by ADP alpha-D-glucoside; rate law Uncompetitive inhibition; pH 8.2, 37 °C; concentration(UDP-D-glucose) 0 to 0.00025 M, concentration(alpha-D-Galactose 1-phosphate) 0.00035 M, Ki(ADP alpha-D-glucoside) 0.0007 M
  - forward direction; tissue liver; inhibited by UMP; rate law Uncompetitive inhibition; pH 8.2, 37 °C; concentration(alpha-D-Galactose 1-phosphate) 0 to 0.00035 M, Ki(UMP) 0.0069 M, concentration(UDP-D-glucose) 0.00025 M
  - forward direction; tissue liver; inhibited by UDP; rate law Uncompetitive inhibition; pH 8.2, 37 °C; concentration(alpha-D-Galactose 1-phosphate) 0 to 0.00035 M, concentration(UDP-D-glucose) 0.00025 M, Ki(UDP) 0.00045 M
  - forward direction; tissue liver; inhibited by UTP; rate law Uncompetitive inhibition; pH 8.2, 37 °C; concentration(UDP-D-glucose) 0.00025 M, Ki(alpha-D-Glucose 1-phosphate) 8e-05 M, concentration(alpha-D-Galactose 1-phosphate) 0 to 0.00035 M
  - forward direction; tissue liver; inhibited by UDPglucuronate; rate law Uncompetitive inhibition; pH 8.2, 37 °C; concentration(UDP-D-glucose) 0.00025 M, concentration(alpha-D-Galactose 1-phosphate) 0 to 0.00035 M, Ki(UDPglucuronate) 9e-05 M
  - forward direction; tissue liver; inhibited by UDPmannose; rate law Uncompetitive inhibition; pH 8.2, 37 °C; Ki(UDPmannose) 0.0057 M, concentration(UDP-D-glucose) 0.00025 M, concentration(alpha-D-Galactose 1-phosphate) 0 to 0.00035 M
  - forward direction; tissue liver; inhibited by dTDPglucose; rate law Competitive inhibition; pH 8.2, 37 °C; concentration(UDP-D-glucose) 0.00025 M, Ki(dTDPglucose) 0.00028 M, concentration(alpha-D-Galactose 1-phosphate) 0 to 0.00035 M
  - forward direction; tissue liver; inhibited by CDPglucose; rate law Competitive inhibition; pH 8.2, 37 °C; Ki(CDPglucose) 0.00075 M, concentration(alpha-D-Galactose 1-phosphate) 0 to 0.00035 M, concentration(UDP-D-glucose) 0.00025 M
  - forward direction; tissue liver; inhibited by ADP alpha-D-glucoside; rate law Competitive inhibition; pH 8.2, 37 °C; concentration(UDP-D-glucose) 0.00025 M, Ki(ADP alpha-D-glucoside) 0.00067 M, concentration(alpha-D-Galactose 1-phosphate) 0 to 0.00035 M
  - forward direction; tissue liver; inhibited by GDPmannose; rate law Uncompetitive inhibition; pH 8.2, 37 °C; concentration(alpha-D-Galactose 1-phosphate) 0 to 0.00035 M, concentration(UDP-D-glucose) 0.00025 M, Ki(GDPmannose) 0.0036 M
  - forward direction; tissue liver; inhibited by ATP; rate law Competitive inhibition; pH 8.2, 37 °C; concentration(UDP-D-glucose) 0.00025 M, concentration(alpha-D-Galactose 1-phosphate) 0 to 0.00035 M, Ki(ATP) 0.008 M

Reaction: UDP-D-glucose + alpha-D-Galactose 1-phosphate <-> UDP-D-galactose + alpha-D-Glucose 1-phosphate (SABIO-RK)